levocabastine
Cavia, Comparative Toxicogenomics Database, MeSH C047340

Effects on cell and tissue processes:
- levocabastine results in increased histamine secretion mediated by immunoglobulin, in Respiratory System, Muscle, Smooth (PMID 8612114)
